(6R)-6beta-Hydroxy-1,4,5,6-tetrahydronicotinamide-adenine dinucleotide phosphate
KEGG compound C20483
Also called: (R)-NADPH-hydrate; (R)-NADPHX

Reactions:
(6R)-6beta-Hydroxy-1,4,5,6-tetrahydronicotinamide-adenine dinucleotide phosphate <=> (6S)-6beta-Hydroxy-1,4,5,6-tetrahydronicotinamide-adenine dinucleotide phosphate (R10281, EC 5.1.99.6)
